# NF-56-EJ40
Type: synthetic organic

Targets:
- succinate receptor [SUCNR1] (antagonist; pKd 7.5; human; PMID 31645725)
- succinate receptor [SUCNR1] (antagonist; pKi 7.8; human; PMID 31645725)